NFE4 (nuclear factor, erythroid 4)
Homo sapiens, PhosphoSitePlus regulatory sites

UniProt: Q86UQ8

Modified sites with a known effect (1):
- K43 ubiquitylation: DLPLRPRkQATAAGQ | function: protein stabilization; molecular association, regulation; ubiquitination | process: transcription, induced | protein binding: HDAC1 (disrupted) | note: inhibits NF-E4 ubiquitination | PMID 15273251
